3-Prime-Nucleoside-Monophosphates (cpd37014) in ModelSEED biochemistry

formula C5H7O6PR2, charge -2; SMILES *[C@@H]1[C@H](OP(=O)([O-])[O-])[C@@H](CO)O[C@H]1*

Synonyms: a nucleoside 3'-monophosphate

MetaCyc 3-Prime-Nucleoside-Monophosphates

Formed in:
- H2O + Polynucleotide-Holder <=> 3-phosphooligonucleotides + 3-Prime-Nucleoside-Monophosphates (rxn40824, EC 3.1.31.1)
- H2O <=> 3-Prime-Nucleoside-Monophosphates (rxn42718, EC 3.1.16.1)
Consumed in:
- H2O + 3-Prime-Nucleoside-Monophosphates <=> Phosphate + Nucleosides (rxn42410, EC 3.1.3.31)
- Deoxy-Ribonucleosides + 3-Prime-Nucleoside-Monophosphates <=> Deoxy-Ribonucleoside-Monophosphates + Nucleosides (rxn45068, EC 2.7.1.77)